MACROH2A2: pathway-derived functional interactions
Reactome functional interaction network. Organism: Homo sapiens.

MACROH2A2 is acted on by [expression control] ZNF263.